dADP + GTP = dATP + GDP
Rhea reaction RHEA:79871

Left side:
- dADP [dADP(3−)]: CHEBI:57667; formula C10H12N5O9P2, charge -3; SMILES Nc1ncnc2c1ncn2[C@H]1C[C@H](O)[C@@H](COP(=O)([O-])OP(=O)([O-])[O-])O1
- GTP [GTP(4−)]: CHEBI:37565; formula C10H12N5O14P3, charge -4; SMILES Nc1nc2c(ncn2[C@@H]2O[C@H](COP(=O)([O-])OP(=O)([O-])OP(=O)([O-])[O-])[C@@H](O)[C@H]2O)c(=O)[nH]1
Right side:
- dATP [dATP(4−)]: CHEBI:61404; formula C10H12N5O12P3, charge -4; SMILES Nc1ncnc2c1ncn2[C@H]1C[C@H](O)[C@@H](COP(=O)([O-])OP(=O)([O-])OP(=O)([O-])[O-])O1
- GDP [GDP(3−)]: CHEBI:58189; formula C10H12N5O11P2, charge -3; SMILES Nc1nc2c(ncn2[C@@H]2O[C@H](COP(=O)([O-])OP(=O)([O-])[O-])[C@@H](O)[C@H]2O)c(=O)[nH]1
Reaction SMILES (left to right): NC1=NC=NC2=C1N=CN2[C@H]1C[C@H](O)[C@@H](COP(=O)([O-])OP(=O)([O-])[O-])O1.NC1=NC2=C(N=CN2[C@@H]2O[C@H](COP(=O)([O-])OP(=O)([O-])OP(=O)([O-])[O-])[C@@H](O)[C@H]2O)C(=O)N1>>NC1=NC=NC2=C1N=CN2[C@H]1C[C@H](O)[C@@H](COP(=O)([O-])OP(=O)([O-])OP(=O)([O-])[O-])O1.NC1=NC2=C(N=CN2[C@@H]2O[C@H](COP(=O)([O-])OP(=O)([O-])[O-])[C@@H](O)[C@H]2O)C(=O)N1
Status: approved, chemically balanced.
Specific form of: a 2'-deoxyribonucleoside 5'-diphosphate + GTP = a 2'-deoxyribonucleoside 5'-triphosphate + GDP (RHEA:79883)

Enzymes curated in Swiss-Prot (16 proteins, 10 organisms):
- Homo sapiens (Human): AK1, Adenylate kinase isoenzyme 1 (P00568; experimental; PMID:23416111); AK4, Adenylate kinase 4, mitochondrial (P27144; experimental; PMID:23416111); AK9, Adenylate kinase 9 (Q5TCS8; experimental; PMID:23416111)
- Bos taurus (Bovine): AK1, Adenylate kinase isoenzyme 1 (P00570; by similarity); AK4, Adenylate kinase 4, mitochondrial (Q0VCP1; by similarity)
- Cyprinus carpio (Common carp): ak1, Adenylate kinase isoenzyme 1 (P12115; by similarity)
- Gallus gallus (Chicken): AK1, Adenylate kinase isoenzyme 1 (P05081; by similarity)
- Mesocricetus auratus (Golden hamster): Ak1, Adenylate kinase isoenzyme 1 (P86195; by similarity)
- Mus musculus (Mouse): Ak9, Adenylate kinase 9 (G3UYQ4; by similarity); Ak1, Adenylate kinase isoenzyme 1 (Q9R0Y5; by similarity); Ak4, Adenylate kinase 4, mitochondrial (Q9WUR9; by similarity)
- Oryctolagus cuniculus (Rabbit): AK1, Adenylate kinase isoenzyme 1 (P00569; by similarity)
- Pongo abelii (Sumatran orangutan) (Pongo pygmaeus abelii): AK4, Adenylate kinase 4, mitochondrial (Q5R421; by similarity)
- Rattus norvegicus (Rat): Ak1, Adenylate kinase isoenzyme 1 (P39069; by similarity); Ak4, Adenylate kinase 4, mitochondrial (Q9WUS0; by similarity)
- Sus scrofa (Pig): AK1, Adenylate kinase isoenzyme 1 (P00571; by similarity)

Literature: PMID:23416111
